Caption: The fragment of l-Tyr metabolic pathway
Paper: Isotope effects in mechanistic studies of l-tyrosine halogen derivatives hydroxylation catalyzed by tyrosinase. Małgorzata Pająk, et al. J Radioanal Nucl Chem. 2017;314(3):2123-2128. PMC5707235, F1
Pathway figure: The fragment of l-Tyr metabolic pathway
